Type: protein
Organism: Homo sapiens

Targets:
[this protein] up-regulates the activity of ERK1/2 (protein family) (indirect). PMID 17673906
[this protein] up-regulates the activity of Gbeta (protein family) (indirect). PMID 17673906
[this protein] up-regulates the activity of MAPK1 (indirect). PMID 17673906
[this protein] up-regulates the activity of MAPK3 (indirect). PMID 17673906
[this protein] up-regulates GRAP by binding. PMID 8995379
[this protein] up-regulates GRB2 by binding. PMID 10523831, PMID 24737791, PMID 17673906, PMID 10207047
[this protein] up-regulates INPP5D by binding. PMID 10207047
[this protein] up-regulates SOS1 by binding. PMID 17673906

Regulator: SHC1
Identifier: P29353
Protein name: SHC-transforming protein 1